MNXR200360: reaction in the MetaNetX namespace

Reaction: L-isoleucyl-5'-AMP (MNXM1129898) + diphosphate (MNXM11) = H(+) (MNXM1) + ATP (MNXM3) + L-isoleucine (MNXM728337)
Mass and charge balanced.
Compounds:
- L-isoleucyl-5'-AMP (MNXM1129898; chebi:178002), C16H25N6O8P, charge 0, SMILES CC[C@H](C)[C@H]([NH3+])C(=O)OP(=O)([O-])OC[C@H]1O[C@@H](N2C=NC3=C2N=CN=C3N)[C@H](O)[C@@H]1O
- diphosphate (MNXM11; chebi:33019), HO7P2, charge -3, SMILES [H]OP(=O)([O-])OP(=O)([O-])[O-]
- H(+) (MNXM1; mnx:PROTON), H, charge 1, SMILES [H+]
- ATP (MNXM3; chebi:30616), C10H12N5O13P3, charge -4, SMILES NC1=NC=NC2=C1N=CN2[C@@H]1O[C@H](COP(=O)([O-])OP(=O)([O-])OP(=O)([O-])[O-])[C@@H](O)[C@H]1O
- L-isoleucine (MNXM728337; chebi:58045), C6H13NO2, charge 0, SMILES CC[C@H](C)[C@H]([NH3+])C(=O)[O-]

The same reaction in each source database:
- MetaCyc RXN-23889: L-isoleucine + ATP + H+ => (L-isoleucyl)adenylate + diphosphate
